Effect of PM2
Particulate Matter 2.5 Induces FGFR1-mediated Integrin Switch to Promote Non-small Cell Lung Cancer Metastasis. NITHIKOON AKSORN, et al. Cancer Genomics Proteomics. 2025;22(4). PMC12216578, F4

Effect of PM2.5 on proteins related to cell migration through the Rap1 signaling pathway obtained from the KEGG pathway database. Several downstream effectors are modulated by FGFR1 through integrin signaling. The red box represents proteins affected by PM2.5 treatment. PM2.5: Particulate matter 2.5; Rap1: Ras-associated protein-1; FGFR1: fibroblast growth factor receptor 1 (as members of the receptor tyrosine kinase (RTK) family); KEGG: Kyoto Encyclopedia of Genes and Genomes

Possible Homo sapiens genes, matched automatically to the figure's text: FGFR1, RHO, LAT, CAD
